# SMAD1/5/8/SMAD4
Type: complex
Organism: Homo sapiens
Identifier: SIGNOR-C215
Members: SMAD4, SMAD1/5/8

Targets:
- SMAD1/5/8/SMAD4 (complex) up-regulates the activity of mTORC1 (complex) (indirect). PMID 24145169
- SMAD1/5/8/SMAD4 (complex) down-regulates FBXO30 (indirect). PMID 24076600
- SMAD1/5/8/SMAD4 (complex) up-regulates the activity of RUNX2 by binding. PMID 15573378
- SMAD1/5/8/SMAD4 (complex) up-regulates DLX5 by transcriptional regulation (indirect). PMID 12815054
- SMAD1/5/8/SMAD4 (complex) up-regulates RUNX2 by transcriptional regulation (indirect). PMID 27563484, PMID 11073979